A KEGG ortholog group

Functional classification:
KEGG Orthology (KO) > Brite Hierarchies > Protein families: genetic information processing > Ribosome biogenesis
Ribosome biogenesis > Eukaryotic type > 90S particles > Other 90S particles

Name of this ortholog: ribosomal RNA-processing protein 36
KEGG ortholog K14795
Symbol: RRP36

Genes in model organisms:
Homo sapiens (human): RRP36
Mus musculus (house mouse): Rrp36
Drosophila melanogaster (fruit fly): CG8461
Caenorhabditis elegans (nematode): T22H9.1
Saccharomyces cerevisiae (budding yeast): RRP36
Arabidopsis thaliana (thale cress): AT1G12650
Rattus norvegicus (rat): Rrp36
Danio rerio (zebrafish): rrp36
Schizosaccharomyces pombe (fission yeast): rrp36
Oryza sativa japonica (Japanese rice): 4347627

References:
Gerus M et al. Evolutionarily conserved function of RRP36 in early cleavages of the pre-rRNA and production of the 40S ribosomal subunit. Mol Cell Biol 30:1130-44 (2010) PMID:20038530
